Complex: ELBA boundary factor complex
Organism: Drosophila melanogaster
Complex Portal accession: CPX-2439
Also called: Elba1-Elba2-Elba3 complex

A chromatin boundary factor which binds to specific DNA and confers insulator activity, subdividing eukaryotic chromosomes into functionally autonomous domains of genetic activity during early embryogenesis. Associates with the asymmetric site 'CCAATAAG' in the Fab-7 insulator element.

Gene Ontology: chromatin silencing complex (GO:0005677); chromatin insulator sequence binding (GO:0043035); heterochromatin boundary formation (GO:0033696); nucleus (GO:0005634)

Components:
Elba2 (Early boundary activity protein 2, UniProt Q9VQD6)
Elba1 (Early boundary activity protein 1, UniProt Q9VR17)
Elba3 (Early boundary activity protein 3, UniProt Q9VR19)

Evidence: biological system reconstruction evidence based on inference from background scientific knowledge used in manual assertion (ECO:0005547)
References: PMID 23240086, PMID 24135698, PMID 25561495